Organism: Homo sapiens

Regulation collected from pathway and interaction resources:
1. RFX1 (MHC class II regulatory factor RFX1) induces transcription of [this gene product] [SIGNOR, TRRUST, DoRothEA confidence D; PMID 11823510, 12938212]
2. RFXANK (DNA-binding protein RFXANK) induces transcription of [this gene product] [ExTRI, NTNU.Curated, TRRUST; PMID 11258423, 12938212]
3. AR (Androgen receptor) regulates transcription of [this gene product] [HTRIdb; PMID 20610535]
4. CIITA (MHC class II transactivator) induces transcription of [this gene product] [SIGNOR, TRRUST; PMID 11823510]
5. CREB1 (Cyclic AMP-responsive element-binding protein 1) induces transcription of [this gene product] [ExTRI, KEGG, NTNU.Curated, RegNetwork, TRED, TRRUST, DoRothEA confidence A; PMID 12938212]
6. POU2F2 (POU domain, class 2, transcription factor 2) induces transcription of [this gene product] [ARACNe-GTEx, ExTRI, RegNetwork, TRED, TRRUST, DoRothEA confidence A; PMID 12938212]
7. RFX5 (DNA-binding protein RFX5) induces transcription of [this gene product] [ENCODE-proximal, KEGG, TRRUST, DoRothEA confidence A; PMID 11258423]
8. RFXAP (Regulatory factor X-associated protein) induces transcription of [this gene product] [TRRUST; PMID 11258423]
9. Binding partners, no direction known: HLA-DMB [HINT, HPRD, Macrophage, SPIKE; PMID 23222639, 9311912, 14966190, 16189514]; HLA-DOA [DIP, HINT; PMID 23222639]

Intercellular roles and location: cell surface, cell surface ligand, extracellular, intracellular, ligand, plasma membrane transmembrane, transmembrane, transmembrane predicted

Target: HLA-DOB
Identifier: P13765
Protein name: HLA class II histocompatibility antigen, DO beta chain